Pathway figure: Pathway network analyses on upregulated genes from late stage (stage IIIc) TNBC
Paper: Molecular characteristics of recurrent triple-negative breast cancer. CHUNG-HSIN TSAI, et al. Mol Med Rep. 2015 Nov;12(5):7326-7334. PMC4626177, F7
Candidate Homo sapiens genes, from OCR of the figure and alias matching: PAX2, MSX2, EGF, LEF1, RAB3B, SNAI1, SNAP25, MAPK10, HOXA13

Caption: Pathway network analyses on upregulated genes from late stage (stage IIIc) TNBC. Arrow direction indicates a functional association between an upstream regulator and a downstream element. The results demonstrated that there were significant pathway networks involving PTGS, RAS and WNT, promoting angiogenesis and stemness of late stage TNBC tumors. TNBC, triple-negative breast cancer.
